Organism: Haemophilus influenzae (strain PittGG)

Member: Phosphoenolpyruvate carboxykinase (ATP), gene pckA (CGSHiGG_07540), UniProt A5UHW1, EC 4.1.1.49
  oxaloacetate + ATP = phosphoenolpyruvate + ADP + CO2 [RHEA:18617]
  Cofactors: Mn(2+)
  Location: Cytoplasm
  Evidence for the pathway: by sequence model
Member: Glucose-6-phosphate isomerase, gene pgi (CGSHiGG_00035), UniProt A5UED2, EC 5.3.1.9
  alpha-D-glucose 6-phosphate = beta-D-fructose 6-phosphate [RHEA:11816]
  Location: Cytoplasm
  Function: Catalyzes the reversible isomerization of glucose-6-phosphate to fructose-6-phosphate.
  Evidence for the pathway: by sequence model
Member: Triosephosphate isomerase, gene tpiA (CGSHiGG_06675), UniProt A5UHG7, EC 5.3.1.1
  D-glyceraldehyde 3-phosphate = dihydroxyacetone phosphate [RHEA:18585]
  Location: Cytoplasm
  Function: Involved in the gluconeogenesis. Catalyzes stereospecifically the conversion of dihydroxyacetone phosphate (DHAP) to D-glyceraldehyde-3-phosphate (G3P).
  Evidence for the pathway: by sequence model

Pathway: gluconeogenesis (carbohydrate biosynthesis) in Haemophilus influenzae (strain PittGG).
